a cis-delta17-3-oxo-C36:1-[acp] (cpd28452) in ModelSEED biochemistry

formula C50H92N3O10PR2S, charge 0; SMILES *[NH2+][C@@H](COP(=O)([O-])OCC(C)(C)[C@@H](O)C(=O)NCCC(=O)NCCSC(=O)CC(=O)CCCCCCCCCCCCC/C=C\CCCCCCCCCCCCCCCCCC)C(*)=O

Synonyms: cis-delta17-3-oxo-C36-ACPs

MetaCyc cis-delta17-3-oxo-C36-ACPs

Formed in:
- Malonyl-acyl-carrierprotein- + a cis-delta15-C34:1-[acp] <=> CO2 + Holo-ACP-Synthases + a cis-delta17-3-oxo-C36:1-[acp] (rxn26706, EC 2.3.1.41)
- Malonyl-acyl-carrierprotein- + a cis-delta15-C34:1-[acp] <=> CO2 + ACP + a cis-delta17-3-oxo-C36:1-[acp] (rxn44191)
Consumed in:
- NADPH + H+ + a cis-delta17-3-oxo-C36:1-[acp] <=> NADP + a cis-delta17-3-hydroxyC36:1-[acp] (rxn26711, EC 1.1.1.100, 1.1.1.M9)